# Vomiting
Organism: Homo sapiens
Source: DisGeNet, disease

Members (6):
1. ABCB1, ASPG, GNRH1, IFNA2, IFNG, TACR1